Causal activity model. Organism: Mus musculus.

1. activity of Vps54 [mutant phenotype: PMID 29890290]
   occurs in: spinal cord [PMID 29890290]
   part of: synaptic transmission, glutamatergic [PMID 29890290]

2. activity of Nr3c1 [mutant phenotype: PMID 29890290]
   occurs in: spinal cord [PMID 29890290]
   part of: synaptic transmission, glutamatergic [PMID 29890290]

3. activity of Vps54 [mutant phenotype: PMID 29890290]
   occurs in: spinal cord [PMID 29890290]
   part of: neuroinflammatory response [PMID 29890290]

4. activity of Vps54 [mutant phenotype: PMID 29890290]
   occurs in: spinal cord [PMID 29890290]
   part of: motor behavior [PMID 29890290]

5. activity of Vps54 [mutant phenotype: PMID 29890290]
   occurs in: spinal cord [PMID 29890290]
   part of: motor neuron apoptotic process [PMID 29890290]

6. activity of Nr3c1 [mutant phenotype: PMID 29890290]
   occurs in: spinal cord [PMID 29890290]
   part of: motor neuron apoptotic process [PMID 29890290]

7. activity of Nr3c1 [mutant phenotype: PMID 29890290]
   occurs in: spinal cord [PMID 29890290]
   part of: neuroinflammatory response [PMID 29890290]

8. activity of Nr3c1 [mutant phenotype: PMID 29890290]
   occurs in: spinal cord [PMID 29890290]
   part of: motor behavior [PMID 29890290]

9. activity of Nr3c1 [mutant phenotype: PMID 29890290]
   occurs in: spinal cord [PMID 29890290]
   part of: gene expression [PMID 29890290]

10. activity of Vps54 [mutant phenotype: PMID 29890290]
   occurs in: spinal cord [PMID 29890290]
   part of: gene expression [PMID 29890290]

11. activity of Nr3c1 [mutant phenotype: PMID 29890290]
   occurs in: spinal cord [PMID 29890290]
   part of: astrocyte differentiation [PMID 29890290]

12. activity of Nr3c1 [mutant phenotype: PMID 29890290]
   occurs in: spinal cord [PMID 29890290]
   part of: microglia differentiation [PMID 29890290]

13. activity of Vps54 [mutant phenotype: PMID 29890290]
   occurs in: spinal cord [PMID 29890290]
   part of: microglia differentiation [PMID 29890290]

14. activity of Vps54 [mutant phenotype: PMID 29890290]
   occurs in: spinal cord [PMID 29890290]
   part of: astrocyte differentiation [PMID 29890290]

Gene products: Nr3c1, Vps54

Model: Vps54 mouse PMID:29890290